Reaction: S-adenosyl-L-homocysteine (MNXM1102167) + a 5 methylcytosine40 in tRNA precursor (MNXM14905) + H(+) (MNXM1) = S-adenosyl-L-methionine (MNXM1363767) + a cytosine40 in tRNA precursor (MNXM17028)
Mass and charge balanced.
Compounds:
- S-adenosyl-L-homocysteine (MNXM1102167; chebi:57856), C14H20N6O5S, charge 0, SMILES NC1=NC=NC2=C1N=CN2[C@@H]1O[C@H](CSCC[C@H]([NH3+])C(=O)[O-])[C@@H](O)[C@H]1O
- a 5 methylcytosine40 in tRNA precursor (MNXM14905; metacycM:5-Methylcytosine-40-tRNA-Precursors), C10H13N3O11P2*2, charge -2, SMILES [*]OP(=O)([O-])OC[C@H]1O[C@@H](N2C=C(C)C(N)=NC2=O)[C@H](O)[C@@H]1OP(=O)([O-])O[*]
- H(+) (MNXM1; mnx:PROTON), H, charge 1, SMILES [H+]
- S-adenosyl-L-methionine (MNXM1363767; chebi:59789), C15H23N6O5S, charge 1, SMILES C[S+](CC[C@H]([NH3+])C(=O)[O-])C[C@H]1O[C@@H](N2C=NC3=C2N=CN=C3N)[C@H](O)[C@@H]1O
- a cytosine40 in tRNA precursor (MNXM17028; metacycM:Cytosine-40-tRNA-Precursors), C9H11N3O11P2*2, charge -2, SMILES [*]OP(=O)([O-])OC[C@H]1O[C@@H](N2C=CC(N)=NC2=O)[C@H](O)[C@@H]1OP(=O)([O-])O[*]

The same reaction in each source database:
- MetaCyc: S-adenosyl-L-methionine + a cytosine40 in tRNA precursor => S-adenosyl-L-homocysteine + a 5 methylcytosine40 in tRNA precursor + H+
- ModelSEED: S-Adenosyl-L-methionine + Cytosine-40-tRNA-Precursors = S-Adenosyl-homocysteine + H+ + 5-Methylcytosine-40-tRNA-Precursors

Names: multisite-specific tRNA:m5C-methyltransferase; RXN-11857.c; S-adenosyl-L-methionine:tRNA (cytosine-C5)-methyltransferase; TRM4 (gene name, gene corresponding to ORF YBL024w); multisite-specific tRNA:(cytosine-C5)-methyltransferase; multisite-specific tRNA:(cytosine-C(5))-methyltransferase
EC numbers: 2.1.1.202 (multisite-specific tRNA:(cytosine-C(5))-methyltransferase)
Source identifiers: MetaCyc RXN-11857, ModelSEED rxn22196
MetaNetX MNXR117196
